Organisms with evidence: Humulus lupulus, Saccharomyces cerevisiae, Methanothermobacter thermautotrophicus, Escherichia coli str. K-12 substr. MG1655, Pseudomonas aeruginosa, Methanococcus aeolicus
Source: MetaCyc

Reaction steps:
1. ATP + 2-methylbutanoate + coenzyme A => diphosphate + AMP + 2-methylbutanoyl-CoA (EC 6.2.1.1)
   enzyme: 2-methylbutanoate--CoA ligase [Humulus lupulus], encoded by CCL4 (M4IQQ5)
2. 2-methylbutanoyl-CoA + CO2 + 2 reduced ferredoxin [iron-sulfur] cluster + H+ <=> (S)-3-methyl-2-oxopentanoate + coenzyme A + 2 oxidized ferredoxin [iron-sulfur] cluster (EC 1.2.7.7)
   no enzyme is linked to this step in the database
3. L-glutamate + (S)-3-methyl-2-oxopentanoate <=> L-isoleucine + 2-oxoglutarate (EC 2.6.1.42)
   enzyme: L-isoleucine:2-oxoglutarate aminotransferase [Saccharomyces cerevisiae], encoded by BAT1 (YHR208W)
   enzyme: branched-chain-amino-acid aminotransferase [Methanothermobacter thermautotrophicus], encoded by ilvE (MTH_1430); cofactors: pyridoxal 5'-phosphate
   enzyme: isoleucine transaminase [Escherichia coli], encoded by ilvE (b3770); cofactors: pyridoxal 5'-phosphate; located in cytosol
   enzyme: L-isoleucine:2-oxoglutarate aminotransferase [Pseudomonas aeruginosa], encoded by ilvE (PA5013); cofactors: pyridoxal 5'-phosphate
   enzyme: L-isoleucine:2-oxoglutarate aminotransferase [Methanococcus aeolicus], encoded by ilvE (A6UWA0)

Genes (3): CCL4, BAT1, ilvE

This is the pathway L-isoleucine biosynthesis V

Identifier: PWY-5108
Pathway class: L-isoleucine Biosynthesis
Expected taxonomic range: Methanomicrobia; Bacteria; Methanobacteria
Key reactions: RXN-19503
